probable major facilitator superfamily (MFS) transporter probable MFS transporter (PA0241)

Organism: Pseudomonas aeruginosa PAO1
Location: Cytoplasmic Membrane
General function: transmembrane transport